UBC8 (SGD:S000000738)
Organism: Saccharomyces cerevisiae S288C
Type: Gene Ontology causal activity model

Annotated activities:
- UBC8 acts in negative regulation of gluconeogenesis [PMID 12686616]
- UBC8 acts in proteasome-mediated ubiquitin-dependent protein catabolic process [PMID 12686616]
- UBC8 acts in beta barrel protein insertion into mitochondrial outer membrane (input TOM22) [PMID 36253107]
- UBC8 acts in ubiquitin-dependent protein catabolic process [PMID 10811607]
- UBC8 has protein binding; input IPA1 [PMID 29519818]
- UBC8 has ubiquitin-protein transferase activity [PMID 1869573]
Other statements:
- UBC8 (located in cytoplasm) [PMID 10811607]